ETF-Etf-QO mediated regeneration of mitochondrial FAD (Dmel)
GO-CAM causal activity model. Organism: Drosophila melanogaster.
General: To add new GO term for BP FAD regeneration via ETF:ETFQO system when available
Gene products: Etf-QO, Etfb, wal

Activities:
1. electron transfer activity, enabled by mitochondrial electron transfer flavoprotein complex (made of Etfb, wal) [PMID 22580358]
   FADH2(2-) (located in mitochondrion) => FAD(3-) (located in mitochondrion) [PMID 22580358]
   occurs in: mitochondrion [PMID 16212416]
   provides input for step 2 (Etf-QO electron-transferring-flavoprotein dehydrogenase activity) [PMID 22580358]
2. electron-transferring-flavoprotein dehydrogenase activity, enabled by Etf-QO [PMID 22580358]
   ubiquinones => ubiquinol [PMID 22580358]
   occurs in: mitochondrion [PMID 16212416]